MIR9-1HG (MIR9-1 host gene)
Homo sapiens, OmniPath curated transcription factor targets

Targets, with the resources that list them (1):
- FOS (Fos proto-oncogene, AP-1 transcription factor subunit): SIGNOR; PMID 10995546
